Regulon: hup1 regulon
Species: Streptomyces coelicolor A3(2)
Database: Abasy Atlas
Regulator gene: SCO2950

Targets (4):
- SCO1541, regulator: weak evidence
- SCO3926, regulator: weak evidence
- SCO2924: weak evidence
- SCO3925, transcriptional regulator: weak evidence
